1,25-dihydroxyvitamin D3 biosynthesis

Organism: Mus musculus
Source: MouseCyc (gene list; steps from MetaCyc)

Reactions in order:
1. 7-dehydrocholesterol + UV light => pre-vitamin D3 (RXN-9827; spontaneous)
2. pre-vitamin D3 + heat => vitamin D3 (RXN-9828; spontaneous)
3. vitamin D3 + a reduced [NADPH-hemoprotein reductase] + dioxygen => calcidiol + an oxidized [NADPH-hemoprotein reductase] + H2O (EC 1.14.14.24; RXN-9829)
4. calcidiol + 2 reduced  adrenodoxin + dioxygen + 2 H+ => calcitriol + 2 oxidized adrenodoxin + H2O (EC 1.14.15.18; CALCIDIOL-1-MONOOXYGENASE-RXN)

Genes (1): Cyp27b1

Identifier: PWY-6076
Synonyms: vitamin D3 biosynthesis,1,25-dihydroxyvitamin D3 biosynthesis; vitamin D biosynthesis
Pathway class: Hormone, Neurotransmitter, and Signaling Molecule Biosynthesis; Vitamin Biosynthesis
Expected taxonomic range: Vertebrata
Key reactions: 25-hydroxyvitamin D3 1alpha-hydroxylase
